MNXR172822: mRNA N(6)-methyladenine demethylase

Reaction: Uracil in RNA + formaldehyde + CO2 + succinate = 3-Methyluracil in RNA + 2-oxoglutarate + O2
Not balanced or not checked.
Compounds:
- Uracil in RNA (MNXM1100178; sabiorkM:31060)
- formaldehyde (MNXM1364673; chebi:16842), CH2O, charge 0, SMILES [H]C([H])=O
- CO2 (MNXM13; chebi:16526), CO2, charge 0, SMILES O=C=O
- succinate (MNXM25; chebi:30031), C4H4O4, charge -2, SMILES O=C([O-])CCC(=O)[O-]
- 3-Methyluracil in RNA (MNXM1100179; sabiorkM:31061)
- 2-oxoglutarate (MNXM1368744; chebi:16810), C5H4O5, charge -2, SMILES O=C([O-])CCC(=O)C(=O)[O-]
- O2 (MNXM735438; chebi:15379), O2, charge 0, SMILES O=O
EC numbers: 1.14.11.53 (mRNA N(6)-methyladenine demethylase)

The same reaction in each source database:
- SABIO-RK 15037: O2 + 2-Oxoglutarate + 3-Methyluracil in RNA = CO2 + Succinate + Formaldehyde + Uracil in RNA
